A KEGG ortholog group

[Reactions catalysed]
* ATP + Thymidine <=> ADP + dTMP (R01567)
* ATP + Deoxycytidine <=> ADP + dCMP (R01666)
* ATP + Deoxyguanosine <=> ADP + dGMP (R01967)
* ATP + Deoxyadenosine <=> ADP + dAMP (R02089)
* ATP + Deoxyuridine <=> ADP + dUMP (R02099)

[Pathways]
* Purine metabolism (map00230)
* Pyrimidine metabolism (map00240)
* Metabolic pathways (map01100)
* Nucleotide metabolism (map01232)

[Functional classification]
* Enzymes > 2. Transferases > 2.7  Transferring phosphorus-containing groups > 2.7.1  Phosphotransferases with an alcohol group as acceptor > 2.7.1.145  this ortholog

Name of this ortholog: deoxynucleoside kinase
KEGG ortholog K05961
Symbol: dnk
EC: 2.7.1.145

[Genes in model organisms]
* Drosophila melanogaster (fruit fly): dnk

[Cross-references]
* GO: 0019136

[References]
* Munch-Petersen B et al. Functional expression of a multisubstrate deoxyribonucleoside kinase from Drosophila melanogaster and its C-terminal deletion mutants. J Biol Chem 275:6673-9 (2000) doi:10.1074/jbc.275.9.6673
* Munch-Petersen B et al. Four deoxynucleoside kinase activities from Drosophila melanogaster are contained within a single monomeric enzyme, a new multifunctional deoxynucleoside kinase. J Biol Chem 273:3926-31 (1998) PMID:9461577
